2-hydroxyethylphosphonate:O2 1,2-oxidoreductase (hydroxymethylphosphonate forming)
KEGG reaction R08864

Equation
2-Hydroxyethylphosphonate + Oxygen <=> Hydroxymethylphosphonate + Formate

Compounds
* Oxygen (C00007, O2)
* Formate (C00058, CH2O2)
* 2-Hydroxyethylphosphonate (C06451, C2H7O4P)
* Hydroxymethylphosphonate (C06455, CH5O4P)

Substrate-product pairs
* 2-Hydroxyethylphosphonate / Hydroxymethylphosphonate (RC03073)
* Formate / 2-Hydroxyethylphosphonate (RC03074)

Pathways
* Phosphonate and phosphinate metabolism (map00440)
* Biosynthesis of secondary metabolites (map01110)

Enzymes
* 2-hydroxyethylphosphonate dioxygenase (EC 1.13.11.72)

Orthologs
* 2-hydroxyethylphosphonate dioxygenase (phpD, K12905)

Cross-references
* RHEA: 34794
